A biochemical reaction

Equation:
5beta-Androstane-3,17-dione + NADP+ <=> H+ + NADPH + Androstenedione

Compounds:
* NADPH (C00005, C21H30N7O17P3)
* NADP+ (C00006, C21H29N7O17P3)
* H+ (C00080, H)
* Androstenedione (C00280, C19H26O2)
* 5beta-Androstane-3,17-dione (C03772, C19H28O2)

Substrate-product pairs:
* NADPH / NADP+ (RC00001)
* Androstenedione / 5beta-Androstane-3,17-dione (RC00145)

Pathways:
* Steroid hormone biosynthesis (map00140)

Name of this reaction: 5beta-androstane-3,17-dione:NADP+ 4,5-oxidoreductase
KEGG reaction R01835

Enzymes:
* Delta4-3-oxosteroid 5beta-reductase (EC 1.3.1.3)

Orthologs:
* 3-oxo-5-beta-steroid 4-dehydrogenase (AKR1D1, K00251): human AKR1D1
